Pathway figure: Host Microbiome Regulates and Maintains Human Health: A Primer and Perspective for Non-Microbiologists
Paper: The Host Microbiome Regulates and Maintains Human Health: A Primer and Perspective for Non-Microbiologists. Sunil Thomas, et al. Cancer Res. ;77(8):1783-1812. PMC5392374, F3

Caption: (Left) Symbiosis: A symbiotic gut microbiota operates under a functional intestinal epithelial cell (IEC) barrier, with steady state proportions of mucus, pattern recognition receptors (PRRs), antimicrobial peptides, and secretory IgA, which in turn contain the microbiota in the intestinal lumen. Under tight control by IECs, the intestinal immune system within the gut lamina propria becomes largely tolerant to the resident commensals. Signaling cascades that occur downstream of toll-like receptors (TLRs) are used by IECs to detect microbes through PRRs. Upon lipopolysaccharide (LPS) stimulation of TLRs, the MYD88 protein is recruited, activating the NF-κB pathway, leading to production of antimicrobial proteins and proinflammatory cytokines. In a symbiotic gut, IECs are desensitized by repeated exposure to LPS or are attenuated by LPS-mediated downregulation of the IL-1 receptor–associated kinase 1 (IRAK1), an activator of the NF-κB cascade. Exposure to LPS induces epithelial cells to secrete TGF-β, B-cell-activating factor of the TNF family (BAFF), and a proliferation-inducing ligand (APRIL), all of which promote the development of tolerogenic responses to the microbiota. CD103+ dendritic cells (DCs) support the development of regulatory T (Treg) cells to secrete IL-10 and TGF-β, and together they stimulate the production of commensal-specific IgA. (Right) Dysbiosis: Increased intestinal exposure of diverse PAMPs, pro-inflammatory cytokines, apoptotic debris, and toxins leads to microbial dysbiosis and overgrowth of “pathobionts”, transformed symbiotic bacteria now under pathologic conditions. Pathobiont overgrowth leads to the loss of barrier integrity and a breach in the IEC barrier. Translocation of bacteria and bacterial components triggers the intestinal immune system through TLR activation, resulting in potentially harmful effector T cell responses set to clear invading bacteria. Ultimately, the secretion of IL-1 and IL-6 from IECs fuels a TH1 and TH17 response by DCs and macrophages and leads to higher levels of commensal-specific IgG by B cells.
